EC 1.1.99.38: 2-deoxy-scyllo-inosamine dehydrogenase (AdoMet-dependent)

Class: Oxidoreductases (EC 1.-.-.-) > Acting on the CH-OH group of donors (EC 1.1.-.-) > With other acceptors (EC 1.1.99.-)
Reaction catalysed:
- 2-deoxy-scyllo-inosamine + S-adenosyl-L-methionine = 3-amino-2,3-dideoxy-scyllo-inosose + 5'-deoxyadenosine + L-methionine + H(+)
Rhea reactions: 2-deoxy-scyllo-inosamine + S-adenosyl-L-methionine = 3-amino-2,3-dideoxy-scyllo-inosose + 5'-deoxyadenosine + L-methionine + H(+) (RHEA:34275)
Comments:
- Involved in the biosynthetic pathway of the aminoglycoside antibiotics of the butirosin family.
- The enzyme from Bacillus circulans was shown to be a radical S-adenosyl-L-methionine (SAM) enzyme. cf. EC 1.1.1.329.
Cofactors recorded on its proteins: [4Fe-4S] cluster (1)
Pathways recorded on its proteins:
- Antibiotic biosynthesis; butirosin biosynthesis (1)

Swiss-Prot proteins (1 in 1 organisms):
- Niallia circulans (Bacillus circulans): btrN (Q8G907)
